Relations of Homo sapiens IL4I1 in PathBank, through Pathway Commons
These relations were computed from reaction records, so a cited paper may support only one of the underlying steps.

IL4I1 catalyses a step that follows the step catalysed by DAO; XDH.
IL4I1 catalyses a step that precedes the step catalysed by CYBA; CYBB; DUOX1; DUOX2; NOX3; NOX4; PNPO; SDS; TPO [PMID 67547, 1722671, 17356132].